gsfI, Flavin-dependent halogenase (MITE MITE0000473; uniprot D7PI14, genpept ADI24948.1)

Organism: Penicillium aethiopicum
Cluster: griseofulvin, epidechlorogriseofulvin (MIBiG BGC0000070)
Cofactors: FAD, NADP
Single chlorination of griseophenone C in the griseofulvin pathway yielding griseophenone B.

Reaction 1: halogenation. Single chlorination of griseophenone C yielding griseophenone B.
  COc1cc(O)c(C(=O)c2c(C)cc(O)cc2OC)c(O)c1 => COc1cc(O)c(C(=O)c2c(C)cc(O)cc2OC)c(O)c1Cl (Single chlorination of C2 in griseophenone C to yield griseophenone B) [intermediate]
  reaction SMARTS: [#6:1]-[#6:2]1:[#6:7](-[#6:8](-[#6:10]2:[#6:15](-[#8:16]):[#6:14]:[#6:13](-[#8:17]-[#6:18]):[#6:12]:[#6:11]:2-[#8:19])=[#8:9]):[#6:6](-[#8:20]-[#6:21]):[#6:5]:[#6:4](-[#8:22]):[#6:3]:1>>[#6:1]-[#6:2]1:[#6:7](-[#6:8](-[#6:10]2:[#6:11](-[#8:19]):[#6:12](-[Cl]):[#6:13](-[#8:17]-[#6:18]):[#6:14]:[#6:15]:2-[#8:16])=[#8:9]):[#6:6](-[#8:20]-[#6:21]):[#6:5]:[#6:4](-[#8:22]):[#6:3]:1
  Rhea 73931
  evidence: Heterologous expression, In vitro assay, Knock-out studies; doi:10.1021/cb400541z, doi:10.1016/j.chembiol.2010.03.015
Reaction 2: halogenation. Dichlorination of griseophenone C yielding griseophenone G. Only occurs in small amounts and only if GsfF was knocked out. Cytochrome P450 GsfF catalyzes the intramolecular coupling reaction of griseophenone B.
  COc1cc(O)c(C(=O)c2c(C)cc(O)cc2OC)c(O)c1 => COc1cc(O)cc(C)c1C(=O)c1c(O)c(Cl)c(OC)c(Cl)c1O (Dichlorination of C2, C4 in griseophenone C to yield griseophenone G)
  reaction SMARTS: [#6:1]-[#6:2]1:[#6:7](-[#6:8](-[#6:10]2:[#6:15](-[#8:16]):[#6:14]:[#6:13](-[#8:17]-[#6:18]):[#6:12]:[#6:11]:2-[#8:19])=[#8:9]):[#6:6](-[#8:20]-[#6:21]):[#6:5]:[#6:4](-[#8:22]):[#6:3]:1>>[#6:1]-[#6:2]1:[#6:7](-[#6:8](-[#6:10]2:[#6:11](-[#8:19]):[#6:12](-[Cl]):[#6:13](-[#8:17]-[#6:18]):[#6:14](-[Cl]):[#6:15]:2-[#8:16])=[#8:9]):[#6:6](-[#8:20]-[#6:21]):[#6:5]:[#6:4](-[#8:22]):[#6:3]:1
  evidence: Heterologous expression, In vitro assay, Knock-out studies; doi:10.1021/cb400541z

References: doi:10.1021/cb400541z, doi:10.1016/j.chembiol.2010.03.015